Olfr1156 (MGI:MGI:3030990)
GO-CAM causal activity model. Organism: Mus musculus.

Annotated activities:
- Or5l13 acts causally upstream of or within sensory perception of smell [sequence alignment: PMID 14611657]
- Or5l13 acts causally upstream of or within G protein-coupled receptor signaling pathway [sequence alignment: PMID 14611657]
- Or5l13 has olfactory receptor activity [sequence alignment: PMID 14611657]
Other statements:
- Or5l13 (located in membrane) [sequence alignment: PMID 14611657]